MNXR159249: 2-lysophosphatidylcholine O-acyl transferase (20:5(5Z,8Z,11Z,14Z,17Z)/18:3(6Z,9Z,12Z))

Reaction: 1-20:5(5Z,8Z,11Z,14Z,17Z)-2-lysophosphatidylcholine + (6Z,9Z,12Z)-octadecatrienoyl-CoA = Phosphatidylcholine(20:5(5Z,8Z,11Z,14Z,17Z)/18:3(6Z,9Z,12Z)) + CoA
Not balanced or not checked.
Compounds:
- 1-20:5(5Z,8Z,11Z,14Z,17Z)-2-lysophosphatidylcholine (MNXM1091654; biggM:1agpc205)
- (6Z,9Z,12Z)-octadecatrienoyl-CoA (MNXM1104071; chebi:57363), C39H60N7O17P3S, charge -4, SMILES CCCCC/C=C\C/C=C\C/C=C\CCCCC(=O)SCCNC(=O)CCNC(=O)[C@H](O)C(C)(C)COP(=O)([O-])OP(=O)([O-])OC[C@H]1O[C@@H](N2C=NC3=C2N=CN=C3N)[C@H](O)[C@@H]1OP(=O)([O-])[O-]
- Phosphatidylcholine(20:5(5Z,8Z,11Z,14Z,17Z)/18:3(6Z,9Z,12Z)) (MNXM1093801; biggM:pc205n3183n6)
- CoA (MNXM727276; chebi:57287), C21H32N7O16P3S, charge -4, SMILES CC(C)(COP(=O)([O-])OP(=O)([O-])OC[C@H]1O[C@@H](N2C=NC3=C2N=CN=C3N)[C@H](O)[C@@H]1OP(=O)([O-])[O-])[C@@H](O)C(=O)NCCC(=O)NCCS

The same reaction in each source database:
- BiGG LPCAT_EPA_GLNA_sn2_c (2-lysophosphatidylcholine O-acyl transferase (20:5(5Z,8Z,11Z,14Z,17Z)/18:3(6Z,9Z,12Z))): Coenzyme A + Phosphatidylcholine(20:5(5Z,8Z,11Z,14Z,17Z)/18:3(6Z,9Z,12Z)) = Gamma-linolenoyl-CoA + 1-20:5(5Z,8Z,11Z,14Z,17Z)-2-lysophosphatidylcholine
